A drug

Properties:
  Formula: C14H18IN3
  Exact mass: 359.0562
  Mol weight: 355.22

Efficacy:
  Diagnostic aid (neoplasm), Radioactive agent

This drug is Iomethin I 131 (USAN).
KEGG drug D04580

Cross-references:
  CAS: 17033-83-9
  PubChem: 47206424
  LigandBox: D04580
  J-GLOBAL: J9.070K
